p38 MAPK regulation of the hypoxia response pathway
The p38 MAP kinase pathway modulates the hypoxia response and glutamate receptor trafficking in aging neurons. Eun Chan Park, et al. eLife. 2016;5:e12010. PMC4775213, F10

A hypothetical, step-by-step model of hypoxia response pathway interactions in C. elegans neurons is shown for conditions of either (A-D) normoxia or (E-H) hypoxia. (A) Under normoxia, oxygen binds to and activates EGL-9 (pink ovals). Oxygen also activates SEK-1 and PMK-1 (p38 MAPK, green and yellow ovals, respectively) through a mechanism that remains unknown. Activated p38 MAPK in turn phosphorylates one or more proteins (possible EGL-9 itself, as speculated in this cartoon with a ‘P’ in a yellow circle) that activate EGL-9 and trigger its recruitment to endosomes. Meanwhile, GLR-1 receptors (red channels) undergo continual endocytosis at the synapse. (B) Isoform EGL-9E, now bound to oxygen and possibly phosphorylated by p38 MAPK, becomes localized to endosomes, where it binds the PDZ-PTB domain protein LIN-10 (orange oval) and recruits it to endosomes by preventing its phosphorylation by the CDK-5 kinase (purple oval). (C) Once at endosomes, LIN-10 promotes the recycling of endocytosed GLR-1 AMPARs (red channels in the endosome) back to the synapse. (D) The final outcome is that GLR-1 synaptic levels are maintained. (E) Under hypoxia, lack of oxygen results in lower SEK-1/PMK-1 p38 MAPK activity and inactive EGL-9. (F) In the absence of oxygen, EGL-9E does not bind to LIN-10. This exposes the LIN-10 N-terminus (the localization domain of LIN-10) to CDK-5, which phosphorylates it, thereby inhibiting LIN-10 recruitment to endosomes. (G) Without endosomal LIN-10, GLR-1 AMPARs continue undergoing endocytosis from synapses but are not recycled, resulting in their accumulation in elongated endosomal compartments. (H) The final outcome is that GLR-1 synaptic levels become depleted.DOI: http://dx.doi.org/10.7554/eLife.12010.013

Text mining of the figure suggests these Caenorhabditis elegans genes: glr-1, pmk-1, sek-1, lin-10, cdk-5
